GAMT: innate immunity interactions
Curated in InnateDB. Organism: Homo sapiens.

- ELANE interacts with GAMT (physical association). two hybrid, PMID 19506020